FadP regulon
Polaromonas sp. JS666, RegPrecise 3

Biological process: Fatty acid degradation
Regulator family: TetR
Regulator locus tag: Bpro_3958
Regulog: FadP - Comamonadaceae
Regulator type: Transcription factor
Size: 15 genes in 4 operons
Method: comparative genomics reconstruction; positions are relative to the first gene's start codon

Regulated operons:
- fadP-acdH-acdB-Bpro_3955-Bpro_3954-acdA. Site: TAGAACGATCGTTCGT at -35 (score 5.7). Genes: fadP (Bpro_3958): Predicted transcriptional regulator for fatty acid degradation FadP, TetR family; acdH (Bpro_3957): Acyl-CoA dehydrogenase (EC 1.3.99.3); acdB (Bpro_3956): Enoyl-CoA hydratase (EC 4.2.1.17) / 3,2-trans-enoyl-CoA isomerase (EC 5.3.3.8) / 3-hydroxyacyl-CoA dehydrogenase (EC 1.1.1.35); Bpro_3955: hypothetical protein; Bpro_3954: DNA methylase, putative; acdA (Bpro_3953): 3-ketoacyl-CoA thiolase (EC 2.3.1.16) @ Acetyl-CoA acetyltransferase (EC 2.3.1.9).
- etfB-etfA-acdH2-Bpro_3140. Site: TAGAACGACCGTTCTT at -142 (score 5.7). Genes: etfB (Bpro_3143): Electron transfer flavoprotein, beta subunit; etfA (Bpro_3142): Electron transfer flavoprotein, alpha subunit; acdH2 (Bpro_3141): Acyl-CoA dehydrogenase (EC 1.3.99.3); Bpro_3140: Dioxygenases related to 2-nitropropane dioxygenase.
- fadB-fadA-Bpro_2571-acdH3. Site: AAGAACGGTCGTACTA at -86 (score 4.9). Genes: fadB (Bpro_2573): Enoyl-CoA hydratase (EC 4.2.1.17) / Delta(3)-cis-delta(2)-trans-enoyl-CoA isomerase (EC 5.3.3.8) / 3-hydroxyacyl-CoA dehydrogenase (EC 1.1.1.35) / 3-hydroxybutyryl-CoA epimerase (EC 5.1.2.3); fadA (Bpro_2572): 3-ketoacyl-CoA thiolase (EC 2.3.1.16); Bpro_2571: Phenylacetic acid degradation protein paaI; acdH3 (Bpro_2570): Acyl-CoA dehydrogenase (EC 1.3.99.3).
- Bpro_4459. Site: AAGAACGACCGTTCTA at -56 (score 5.5). Genes: Bpro_4459: FIG026291: Hypothetical periplasmic protein.
